ALDH5A1
Organism: Homo sapiens
Identifier: P51649
Protein name: Succinate-semialdehyde dehydrogenase, mitochondrial

Regulation collected from pathway and interaction resources:
1. Signalling regulators without a cited paper, each acts on ALDH5A1: CDK2 [PhosphoSite, iPTMnet]
2. Transcription factors without a cited paper, each regulates transcription of ALDH5A1: E2F4 [PAZAR, RegNetwork, TRED, DoRothEA confidence A]
3. hsa-miR-210-3p targets the mRNA of ALDH5A1 [miRTarBase; PMID 23028679]
4. Phosphorylation at Thr181 by CDK2 [PhosphoSite]

Intercellular roles and location: intracellular, receptor